Reaction: 1-9-octadecenoyl-2-5,8,11,14-eicosatetraenoyl-sn-glycerol-3-phosphate (MNXM1093558) + ethanolamine (MNXM218) = Phosphatidylethanolamine(18:1(9Z)/20:4(5Z,8Z,11Z,14Z)) (MNXM1093882) + H2O (WATER)
Not balanced or not checked.
Compounds:
- 1-9-octadecenoyl-2-5,8,11,14-eicosatetraenoyl-sn-glycerol-3-phosphate (MNXM1093558; biggM:pa1819Z204n6)
- ethanolamine (MNXM218; chebi:57603), C2H8NO, charge 1, SMILES [NH3+]CCO
- Phosphatidylethanolamine(18:1(9Z)/20:4(5Z,8Z,11Z,14Z)) (MNXM1093882; biggM:pe1819Z204n6)
- H2O (WATER; mnx:WATER), H2O, charge 0, SMILES [H]O[H]

The same reaction in each source database:
- BiGG: Ethanolamine + H+ + 1-9-octadecenoyl-2-5,8,11,14-eicosatetraenoyl-sn-glycerol-3-phosphate = H2O H2O + Phosphatidylethanolamine(18:1(9Z)/20:4(5Z,8Z,11Z,14Z))

Names: Phospholipase D (18:1(9Z)/20:4(5Z,8Z,11Z,14Z)) (phosphatidylethanolamine)

Source identifiers: BiGG PLDPE_OLE_ARA_c
MetaNetX MNXR162236
